Cadmium Chloride
Takifugu obscurus, Comparative Toxicogenomics Database, MeSH D019256

Cadmium Chloride results in increased expression of mRNA:
- CAT, GPX1A, GPX1B, GSR, SOD2 (PMID 20696273)

Cadmium Chloride affects the expression of mRNA:
- SOD1 (PMID 20696273)
